Curated chemical-gene interactions, Comparative Toxicogenomics Database
Organism: Mus musculus

The compound results in increased expression of protein:
- Ahr, Bcl2l1, Cyp1a1, Nfe2l2, Sod1 (PMID 32890605)

The compound results in decreased expression of mRNA:
- Cdh1, Xpo1 (PMID 32890605)

The compound results in decreased expression of protein:
- Cdh1, Xpo1 (PMID 32890605)

The compound results in increased expression of mRNA:
- Bcl2l1 (PMID 32890605)

Interactions in context:
- [[Ozone results in increased oxidation of Particulate Matter] which results in increased chemical synthesis of the compound] which results in decreased expression of ESR1 mRNA (PMID 25361045)
- [[Ozone results in increased oxidation of Vehicle Emissions] which results in increased chemical synthesis of the compound] which results in decreased expression of ESR1 mRNA (PMID 25361045)
- [[Ozone results in increased oxidation of Particulate Matter] which results in increased chemical synthesis of the compound] which results in increased expression of GRIN1 mRNA (PMID 25361045)
- [[Ozone results in increased oxidation of Vehicle Emissions] which results in increased chemical synthesis of the compound] which results in increased expression of GRIN1 mRNA (PMID 25361045)
- [[Ozone results in increased oxidation of Particulate Matter] which results in increased chemical synthesis of the compound] which results in decreased expression of GRIN2A mRNA (PMID 25361045)
- [[Ozone results in increased oxidation of Vehicle Emissions] which results in increased chemical synthesis of the compound] which results in decreased expression of GRIN2A mRNA (PMID 25361045)
- [[Ozone results in increased oxidation of Particulate Matter] which results in increased chemical synthesis of the compound] which results in decreased expression of OXTR mRNA (PMID 25361045)
- [[Ozone results in increased oxidation of Vehicle Emissions] which results in increased chemical synthesis of the compound] which results in decreased expression of OXTR mRNA (PMID 25361045)

Effects on cell and tissue processes:
- [[Ozone results in increased oxidation of Particulate Matter] which results in increased chemical synthesis of the compound] which results in increased cellular response to DNA damage stimulus, in Plasma (PMID 25361045)
- [[Ozone results in increased oxidation of Vehicle Emissions] which results in increased chemical synthesis of the compound] which results in increased cellular response to DNA damage stimulus, in Plasma (PMID 25361045)
- [[Ozone results in increased oxidation of Particulate Matter] which results in increased chemical synthesis of the compound] which affects maternal behavior (PMID 25361045)
- [[Ozone results in increased oxidation of Vehicle Emissions] which results in increased chemical synthesis of the compound] which affects maternal behavior (PMID 25361045)
- the compound results in increased positive regulation of protein localization to nucleus, in Bronchi, Respiratory Mucosa (PMID 32890605)
- the compound results in increased positive regulation of protein localization to nucleus, in Alveolar Epithelial Cells (PMID 32890605)
- [the compound results in increased positive regulation of protein localization to nucleus] which affects the localization of TRP53 protein, in Bronchi, Respiratory Mucosa (PMID 32890605)
- [the compound results in increased positive regulation of protein localization to nucleus] which affects the localization of TRP53 protein, in Alveolar Epithelial Cells (PMID 32890605)

Compound: Aerosols (MeSH D000336)
